cohumulone (cpd24712) in ModelSEED biochemistry

formula C20H27O5, charge -1, mass 348.0; SMILES CC(C)=CCC1=C(O)[C@](O)(CC=C(C)C)C(=O)C(C(=O)C(C)C)=C1[O-]; InChIKey DRSITEVYZGOOQG-HXUWFJFHSA-M

MetaCyc CPD-7108

Formed in:
- O2 + H+ + deoxycohumulone => H2O + cohumulone (rxn24456)
- O2 + deoxycohumulone + Donor-H2 <=> H2O + Acceptor + cohumulone (rxn43670)